Integrated Network Pharmacology and Experimental Verification to Explore the Molecular Mechanism of Hedysarum Multijugum Maxim–Curcumae Rhizoma Herb Pair for Treating Non-Small Cell Lung Cancer
Integrated Network Pharmacology and Experimental Verification to Explore the Molecular Mechanism of Hedysarum Multijugum Maxim–Curcumae Rhizoma Herb Pair for Treating Non-Small Cell Lung Cancer. Shaopu Hu, et al. Front Oncol. 2022;12:854596. PMC9007519, F6

The maps of PI3K/AKT signaling pathway. The white rectangles and red rectangles represent unidentified proteins and identified proteins, respectively.

Text mining of the figure suggests these Homo sapiens genes: BCR, CD19, IRS1, PTEN, CD37, TSC2, BAD, MDM2, RHEB, MTOR, BRCA1, RBL2, MEI1, MYB, EIF4E
Text mining of the figure suggests these Mus musculus genes: Bcr, Cd19, ba, Irs1, cla, Pten, Cd37, Arp, Tsc2, tor, Bad, Mdm2, Rheb, Mtor, Brca1, Rbl2, Mei1, Myb, Eif4e
